Reaction: 5-(2'-Formylethyl)-4,6-dihydroxypicolinate + NADP(+) + H2O = 5-(2'-carboxyethyl)-4,6-dihydroxypicolinate + NADPH
Mass and charge balanced.

The same reaction in each source database:
- ModelSEED: H2O + NADP + 5-(2'-Formylethyl)-4,6-dihydroxypicolinate = NADPH + 2 H+ + 5-(2'-Carboxyethyl)-4,6-dihydroxypicolinate

Names: R04917
EC numbers: 1.2.1.-
Source identifiers: ModelSEED rxn03366
MetaNetX MNXR197935
